Rodriguez-Caso2006_Polyamine_Metabolism (BioModels BIOMD0000000190)

Organism: Mammalia; Rodentia
Publication: PMID 16709566
Annotated as: GO:0006595

SBML creators: Armando Reyes-Palomares * , Carlos Rodríguez-Caso +, Raul Montañez * , Marta Cascante $, Francisca Sánchez-Jiménez * , Miguel A. Medina *
* ProCel Group, Department of Molecular Biology and Biochemistry, Faculty of Sciences, Campus de Teatinos, University of Malaga and CIBER de Enfermedades Raras (CIBER-ER). + Complex Systems Lab (ICREA-UPF), Barcelona Biomedical Research Park (PRBB-GRIB). $ Department of Biochemistry and Molecular Biology, Faculty of Biology, Universitat de Barcelona.
http://asp.uma.es
Metabolic modeling of polyamine metabolism in mammals.
Rodríguez-Caso,C et al.: J Biol Chem 2006 : 281:21799-812.
The model reproduces the dynamical behavior of the polyamine metabolism in mammals. In this model there are some additions and corrections to the publication. All perturbations and analysis have produced results very close to the published experiments. The model was successfully tested on CoPaSi v.4.4 (build 26).
Parameters not included in the publication:
1. Parameters for SSAT kinetic constants:
KmAcCoA = 1.5 µM
KmCoA = 40 µM
2. Parameters for equation MAT (table 1):
Vmax_MAT = 0.45 µM/min
Km_MAT = 41 µM
Ki_MET_MAT = 50 µM
3. Erratum.: The corrected ODE for time-dependent variable Antz is:
KsANTZ*(1-1/(1+Keq*0.01*([D]+[S])))-KdANTZ*[Antz]
According to these modifications the new steady-state analysis results are:
Metabolites:
[P]= 104.681 µM
[D]= 76.7492 µM
[S]= 58.0135 µM
[SAM]= 52.327 µM
[A]= 0.0101962 µM
[aS]= 0.0245375 µM
[aD]= 0.832236 µM
Time-dependent global parameters:
[Antz] = 0.574038 µM
Vmaxodc = 1.28315 µM/min
Vmaxssat = 0.673814 µM/min
Vmaxsamdc = 0.36829 µM/min

Compartments: Cytosol (size 1) GO:0005829

Species
- S-adenosyl-L-methionine: symbol SAM; initial 0.01; CHEBI:15414; KEGG C00019
- S-adenosylmethioninamine: symbol A; initial 0.01; CHEBI:15625; KEGG C01137
- Putrescine: symbol P; initial 0.01; CHEBI:17148; KEGG C00134
- Spermine: symbol S; initial 0.01; CHEBI:15746; KEGG C00750
- Spermidine: symbol D; initial 0.01; CHEBI:16610; KEGG C00315
- N1-Acetylspermine: symbol aS; initial 0.01; CHEBI:17312; KEGG C02567
- N1-Acetylspermidine: symbol aD; initial 0.01; CHEBI:22204; KEGG C00612
- Methionine: symbol Met; initial 50; fixed; CHEBI:16643; KEGG C00073
- L-Ornithine: symbol ORN; initial 300; fixed; CHEBI:15729; KEGG C00077
- Acetyl-CoA: symbol AcCoA; initial 39.5; fixed; CHEBI:15351; KEGG C00024
- CoA: initial 160; fixed; CHEBI:15346; KEGG C00010

Reactions
1. Ornithine decarboxylase: L-Ornithine => Putrescine
   rate = cytosol * Vmaxodc * ORN / (Kmodc * (1 + P / Kipodc) + ORN)
   with Kipodc = 1300 microM, Kmodc = 60 microM
   EC 4.1.1.17, KEGG R00670, Reactome REACT_1211.3
2. S-adenosylmethionine decarboxylase: S-adenosyl-L-methionine => S-adenosylmethioninamine
   modifiers: Spermine (lowers the rate), Putrescine (raises the rate)
   rate = cytosol * Vmaxsamdc / (1 + S / Kissamdc) * SAM / (Kmsamdc * (1 + Kapsamdc / P + A / Kiasamdc) + SAM)
   with Kapsamdc = 0.5 microM, Kiasamdc = 2.5 microM, Kissamdc = 500 microM, Kmsamdc = 50 microM
   EC 4.1.1.50, KEGG R00178
3. Spermidine/Spermine N1-acetyltransferase for S: Spermine + Acetyl-CoA => N1-Acetylspermine + CoA
   modifier: Spermidine (lowers the rate)
   rate = cytosol * 1 / C * Vmaxssat * S * AcCoA / (Kmsssat * (1 + D / Kmdssat) * Kmaccoassat * (1 + CoA / Kmcoassat) + Kmaccoassat * (1 + CoA / Kmcoassat) * S + Kmsssat * (1 + D / Kmdssat) * AcCoA + S * AcCoA)
   with Kmaccoassat = 1.5 microM, Kmcoassat = 40 microM, Kmdssat = 130 microM, Kmsssat = 35 microM
   EC 2.3.1.57, KEGG R03910
4. Spermidine/spermine N1-acetyltransferase for D: Spermidine + Acetyl-CoA => N1-Acetylspermidine + CoA
   modifier: Spermine (lowers the rate)
   rate = cytosol * Vmaxssat * D * AcCoA / (Kmdssat * (1 + S / Kmsssat) * Kmaccoassat * (1 + CoA / Kmcoassat) + Kmaccoassat * (1 + CoA / Kmcoassat) * D + Kmdssat * (1 + S / Kmsssat) * AcCoA + D * AcCoA)
   with Kmaccoassat = 1.5 microM, Kmcoassat = 40 microM, Kmdssat = 130 microM, Kmsssat = 35 microM
   EC 2.3.1.57, KEGG R03910
5. Polyamine oxidase for aD: N1-Acetylspermidine => Putrescine
   modifiers: N1-Acetylspermine (lowers the rate), Spermidine (lowers the rate), Spermine (lowers the rate)
   rate = cytosol * Vmpao * aD / (Kmadpao * (1 + aD / Kmadpao + aS / Kmaspao + D / Kmdpao + S / Kmspao))
   with Kmadpao = 14 microM, Kmaspao = 0.6 microM, Kmdpao = 50 microM, Kmspao = 15 microM, Vmpao = 10.35 uMpermin
   EC 1.5.3.11, KEGG R03899, Reactome REACT_1548.3
6. Polyamine oxidase for aS: N1-Acetylspermine => Spermidine
   modifiers: N1-Acetylspermidine (lowers the rate), Spermine (lowers the rate)
   rate = cytosol * Vmpao * aS / (Kmaspao * (1 + aD / Kmadpao + aS / Kmaspao + D / Kmdpao + S / Kmspao))
   with Kmadpao = 14 microM, Kmaspao = 0.6 microM, Kmdpao = 50 microM, Kmspao = 15 microM, Vmpao = 10.35 uMpermin
   EC 1.5.3.11, KEGG R03899, Reactome REACT_2231.4
7. Spermidine synthase: S-adenosylmethioninamine + Putrescine => Spermidine
   rate = cytosol * Vmspds * A * P / (Kiaspds * Kpspds * (1 + D / Kidspds) + Kpspds * A + KaSpds * (1 + D / Kidspds) * P + A * P)
   with KaSpds = 0.3 microM, Kiaspds = 0.8 microM, Kidspds = 100 microM, Kpspds = 40 microM, Vmspds = 10.95 uMpermin
   EC 2.5.1.16, KEGG R01920
8. Spermine synthase: S-adenosylmethioninamine + Spermidine => Spermine
   rate = cytosol * Vmspms * A * D / (Kiaspms * Kdspms * (1 + S / Kisspms) + Kdspms * A + Kaspms * (1 + S / Kisspms) * D + A * D)
   with Kaspms = 0.1 microM, Kdspms = 60 microM, Kiaspms = 0.06 microM, Kisspms = 25 microM, Vmspms = 3.23 uMpermin
   EC 2.5.1.22, KEGG R02869
9. Methionine adenosyltransferase: Methionine => S-adenosyl-L-methionine
   rate = cytosol * Vmmat / (1 + Kmmat / Met * (1 + SAM / Kimetmat))
   with Kimetmat = 50 microM, Kmmat = 41 microM, Vmmat = 0.45 uMpermin
   EC 2.5.1.6, KEGG R00177
10. VCOA: Acetyl-CoA => CoA
   rate = cytosol * Kcoa * AcCoA
   GO:0046356
11. VACCOA: CoA => Acetyl-CoA
   rate = cytosol * Kaccoa * CoA
   GO:0006085
12. Putrescine efflux: Putrescine => (nothing)
   rate = cytosol * Kpefflux * P
   with Kpefflux = 0.01 permin
   GO:0009447
13. aD efflux: N1-Acetylspermidine => (nothing)
   rate = cytosol * Kadefflux * aD
   with Kadefflux = 0.01 permin

Rules and equations
- Kaccoa = R
- Kcoa = 3 * R
- d(Vmaxodc)/dt = Ksodc / (1 + Keq * (D + S)) - Kdodc * Antz * Vmaxodc
- d(Vmaxssat)/dt = Ksssat * (1 - 1 / (1 + Keq * (D + S))) - Kdssat * 1 / (1 + Keq * (D + S)) * Vmaxssat
- d(Vmaxsamdc)/dt = Kssamdc * 1 / (1 + Keq * (D + S)) - Kdsamdc * Vmaxsamdc
- d(Antz)/dt = Ksantz * (1 - 1 / (1 + Keq * 0.01 * (D + S))) - Kdantz * Antz

Parameters
Vmaxodc = 1.27906 uMpermin; Vmaxssat = 0.677299 uMpermin; Vmaxsamdc = 0.367466 uMpermin; Antz = 0.574589 uMpermin; Keq = 1 peruM; Kdodc (KdODC) = 0.05 peruM; Ksodc (KsODC) = 5 uM(min)^-2; Kdssat (KdSSAT) = 0.2 permin; Ksssat (KsSSAT) = 0.001 uM(min)^-2; Kdsamdc (KdSAMDC) = 0.02 permin; Kssamdc (KsSAMDC) = 1 uM(min)^-2; Kdantz (KdANTZ) = 0.02 permin
Ksantz (KsANTZ) = 0.02 uM(min)^-2; R = 0.004 permin; C = 4.44